Caption: KEGG pathway for starch and sucrose metabolism. Four genes (DPE2, SS2, TPS3, and SUS2) are marked in red. We identified the metabolism pathway using DAVID.
Paper: Transcriptomic Analysis of Rice Plants Overexpressing PsGAPDH in Response to Salinity Stress. Hyemin Lim, et al. Genes (Basel). 2021 May;12(5):641. PMC8146104, F7
Pathway figure: Transcriptomic Analysis of Rice Plants Overexpressing PsGAPDH in Response to Salinity Stress
